MNXR164357: L-glutamate--[L-glutamyl-carrier protein] ligase

Reaction: an ambE non-ribosomal peptide synthase (MNXM1089662) + ATP (MNXM3) + L-glutamate (MNXM741173) = diphosphate (MNXM11) + AMP (MNXM728294) + O-[S-(L-glutamyl)pantetheine-4'-phosphoryl]serine residue (MNXM743465)
Mass and charge balanced.
Compounds:
- an ambE non-ribosomal peptide synthase (MNXM1089662; metacycM:AmbE), C14H25N3O8PS*2, charge -1, SMILES [*]N[C@@H](COP(=O)([O-])OCC(C)(C)[C@@H](O)C(=O)NCCC(=O)NCCS)C([*])=O
- ATP (MNXM3; chebi:30616), C10H12N5O13P3, charge -4, SMILES NC1=NC=NC2=C1N=CN2[C@@H]1O[C@H](COP(=O)([O-])OP(=O)([O-])OP(=O)([O-])[O-])[C@@H](O)[C@H]1O
- L-glutamate (MNXM741173; chebi:29985), C5H8NO4, charge -1, SMILES [NH3+][C@@H](CCC(=O)[O-])C(=O)[O-]
- diphosphate (MNXM11; chebi:33019), HO7P2, charge -3, SMILES [H]OP(=O)([O-])OP(=O)([O-])[O-]
- AMP (MNXM728294; chebi:456215), C10H12N5O7P, charge -2, SMILES NC1=NC=NC2=C1N=CN2[C@@H]1O[C@H](COP(=O)([O-])[O-])[C@@H](O)[C@H]1O
- O-[S-(L-glutamyl)pantetheine-4'-phosphoryl]serine residue (MNXM743465; chebi:144960), C19H32N4O11PS*2, charge -1, SMILES [*]N[C@@H](COP(=O)([O-])OCC(C)(C)[C@@H](O)C(=O)NCCC(=O)NCCSC(=O)[C@@H]([NH3+])CCC(=O)[O-])C([*])=O
EC numbers: 6.2.1.68 (L-glutamate--[L-glutamyl-carrier protein] ligase)

The same reaction in each source database:
- MetaCyc RXN-19485: L-glutamate + an ambE non-ribosomal peptide synthase + ATP => L-glutamyl-[ambE non-ribosomal peptide synthase] + AMP + diphosphate
